MNXR203869: reaction in the MetaNetX namespace

Reaction: 13,15-O-didesmethyl tacrolimus [side 1] + H(+) [side 2] + ADP [side 2] + phosphate [side 2] = 13,15-O-didesmethyl tacrolimus [side 2] + ATP [side 2] + H2O [side 2]
Mass and charge balanced. Transport between compartments.

The same reaction in each source database:
- VMH 1513TACRtu: Water [cytosol] + ATP [cytosol] + 13,15-O-didesmethyl tacrolimus [cytosol] => h [cytosol] + ADP [cytosol] + hydrogenphosphate [cytosol] + 13,15-O-didesmethyl tacrolimus [extracellular]
